Organism: Homo sapiens

Regulation collected from pathway and interaction resources:
Signalling regulators without a cited paper, each activates [this gene product]: KITLG [Wang]
JUN (Transcription factor Jun) induces transcription of [this gene product] [GEREDB, TFactS; PMID 11157480, 15464728, 16730810]
SMAD3 (SMAD family member 3) induces transcription of [this gene product] [GEREDB, TFactS; PMID 14527958, 16730810]
FOS (Protein c-Fos) induces transcription of [this gene product] [GEREDB, PAZAR, TFactS, DoRothEA confidence D; PMID 16730810]
MITF (Microphthalmia-associated transcription factor) induces transcription of [this gene product] [SIGNOR; PMID 20513998]
SMAD4 (SMAD family member 4) induces transcription of [this gene product] [GEREDB, TFactS; PMID 16730810]
Binding partners, no direction known: NCK1 [DOMINO, SPIKE; PMID 17474147]; PIK3R1 [DOMINO, SPIKE; PMID 17474147]; [this gene product] [HINT, HPRD; PMID 11325588, 12162961, 16414069, 18272363, 26878596, 29661938, 30128075, 30134249, 32057241, 33353951, 11533057]

Intercellular roles and location: extracellular, intracellular, ligand, receptor, secreted

Target: TPSAB1
Identifier: Q15661
Protein name: Tryptase alpha/beta-1